microRNA: hsa-miR-4517
Species: Homo sapiens
Database: DIANA-TarBase

Experimentally supported targets (132):
ZFP91 ZNF664 TSC22D2 TMEM68 GLS ITSN2 NEK7 NFAT5 ZNF264 PDCD4 IRF2 SPRING1 UTRN DDX5 SHCBP1 UTP23 ZCCHC14 ENPP4 CYRIB STARD7 MSI2 SUB1 TNPO1 SAMD8 AKAP11
ADAM9 UBLCP1 LTN1 MAP3K5 HERC1 SLIRP OGFOD1 DAP3 TNFAIP1 AVL9 BIRC3 B2M SPG11 PKN2 AFF4 KIF20B SMAD4 C4orf46 HIVEP2 ZFP36 FBXO3 MIER1 HAPSTR1 WSB2 CLIP1
DENND4A ZNF281 DENND4C KDM6A CEP20 PRKAB2 MYLIP ZNF451 RIC1 C5orf24 SEMA7A RAD54B PHF5A CPEB3 DUSP22 MAPKAP1 RAB18 ACAD8 HLA-DQA1 PSMB7 SLFN11 DR1 HYCC2 KCMF1 CBL
ZNF746 FUT4 SLC25A3 BMPR2 IFIT5 MINDY2 DCBLD2 BTBD7 ZNF134 TUBB2A SLC30A7 C5orf15 XRN1 ALG11 BIVM-ERCC5 XRCC4 TPST1 ZNF783 RAB11FIP2 DDX21 ANKRD40 SENP6 WWP2 HP1BP3 IREB2
STIM1 C11orf58 ANKRD12 CHM ZNF827 IER3 FNIP2 SLC7A11 NSD1 KDM4B RABGEF1 PJA2 KLHL42 RABGAP1L GK5 TUBGCP3 MALT1 FAM135A CHD9 NCOA1 LRCH1 U2SURP IPO8 PANK3 IDH1
ARL15 ARFGEF2 P2RY10 ARIH2 HIPK3 LCLAT1 ADSS2
